IXR1 (SGD:S000001515)
GO-CAM causal activity model. Organism: Saccharomyces cerevisiae S288C.

Annotated activities:
- IXR1 has core promoter sequence-specific DNA binding [PMID 29449612]
- IXR1 has damaged DNA binding [PMID 8634251]
- IXR1 acts in cellular response to hypoxia [PMID 19807692]
- IXR1 acts in negative regulation of transcription by RNA polymerase II [PMID 11115121]
- IXR1 acts in regulation of ribosome biogenesis [PMID 29449612]
- IXR1 acts in regulation of nucleotide-excision repair [PMID 8538651]
- IXR1 has sequence-specific DNA binding [PMID 11115121]
Other statements:
- IXR1 (located in chromatin) [PMID 19807692]